glucoside 3-dehydrogenase (cytochrome c) hitch-hiker subunit
KEGG ortholog K26060
Symbol: gtd2

[Functional classification]
* KEGG Orthology (KO) > Not Included in Pathway or Brite > Unclassified: metabolism > Carbohydrate metabolism

[References]
* Miyazaki R et al. Elucidation of the intra- and inter-molecular electron transfer pathways of glucoside 3-dehydrogenase. Bioelectrochemistry 122:115-122 (2018) doi:10.1016/j.bioelechem.2018.03.001
